# S100A9
Type: protein
Organism: Homo sapiens
Identifier: P06702
Protein name: Protein S100-A9

Curated causal relations that act on it:
calcium(2+) (small molecule) up-regulates the activity of S100A9 by chemical activation.
  Evidence (PMID 16690079; Homo sapiens, phagocyte): S100 proteins comprise the largest family of calcium-binding proteins. Members of this family usually form homo- or heterodimers, which may associate to higher-order oligomers in a calcium-dependent manner. The heterodimers of S100A8 and S100A9 represent the major calcium-binding proteins in phagocytes. Both proteins regulate migration of these cells via modulation of tubulin polymerization.

CEBPA (CCAAT/enhancer-binding protein alpha) increases the expression of S100A9 by transcriptional regulation.
  Evidence (PMID 9706399; Homo sapiens, THP-1 cell): Among several known transcription factor binding motifs, nuclear protein(s) of VD3-treated HL-60 cells and THP-1 cells bound to the CCAAT/enhancer binding protein (C/EBP)-binding motif that was located in the upstream region of the MRP14 gene (-81), as evidenced by the competitive gel mobility-shift assay. Thus, it was concluded that C/EBP alpha and -beta were able to bind to the C/EBP motif, and that C/EBP alpha bound to the motif in THP-1 cells and C/EBP beta bound to that in the VD3-treated HL-60 cells.

CEBPB (CCAAT/enhancer-binding protein beta) increases the expression of S100A9 by transcriptional regulation.
  Evidence (PMID 9706399; Homo sapiens, THP-1 cell): Among several known transcription factor binding motifs, nuclear protein(s) of VD3-treated HL-60 cells and THP-1 cells bound to the CCAAT/enhancer binding protein (C/EBP)-binding motif that was located in the upstream region of the MRP14 gene (-81), as evidenced by the competitive gel mobility-shift assay. Thus, it was concluded that C/EBP alpha and -beta were able to bind to the C/EBP motif, and that C/EBP alpha bound to the motif in THP-1 cells and C/EBP beta bound to that in the VD3-treated HL-60 cells.

STAT3 (Signal transducer and activator of transcription 3) increases the expression of S100A9 by transcriptional regulation (indirect).
  Evidence (PMID 18809714; Mus musculus): Accumulation of myeloid-derived suppressor cells (MDSCs) associated with inhibition of dendritic cell (DC) differentiation is one of the major immunological abnormalities in cancer and leads to suppression of antitumor immune responses. The molecular mechanism of this phenomenon remains unclear. We report here that STAT3-inducible up-regulation of the myeloid-related protein S100A9 enhances MDSC production in cancer.